Bacteriochlorophyll biosynthesis in Chlorobaculum limnaeum

Class: Porphyrin-containing compound metabolism

Member: Bacteriochlorophyllide c C-7(1)-hydroxylase, gene bciD, UniProt N0DKX5, EC 1.17.98.2
  a bacteriochlorophyllide c + 2 S-adenosyl-L-methionine + H2O = a bacteriochlorophyllide e + 2 5'-deoxyadenosine + 2 L-methionine + 2 H(+) [RHEA:52252] PMID:27994052
  a bacteriochlorophyllide d + 2 S-adenosyl-L-methionine + H2O = a bacteriochlorophyllide f + 2 5'-deoxyadenosine + 2 L-methionine + 2 H(+) [RHEA:55812] PMID:27994052
  Cofactors: [4Fe-4S] cluster
  Evidence for the pathway: curator inference (PMID:23560066)
